RRM2: pathway-derived functional interactions
Reactome functional interaction network. Organism: Homo sapiens.

RRM2 acts on [catalysis] GLRX, TXN.
RRM2 is acted on by [expression control] E2F1.
RRM2 is functionally linked, without direction, to [same complex] RRM1.